Organism: Ruegeria pomeroyi (strain ATCC 700808 / DSM 15171 / DSS-3) (Silicibacter pomeroyi)

Sub-pathway: UDP from UMP (UMPK route)
Step 1 of 1: Uridylate kinase, gene pyrH (SPO1662), UniProt Q5LSV4, EC 2.7.4.22
  UMP + ATP = UDP + ADP [RHEA:24400]
  Regulation: Allosterically activated by GTP. Inhibited by UTP.
  Location: Cytoplasm
  Function: Catalyzes the reversible phosphorylation of UMP to UDP.
  Evidence for the pathway: by sequence model

Sub-pathway: CTP from UDP
Step 2 of 2: CTP synthase, gene pyrG (SPO1312), UniProt Q5LTV0, EC 6.3.4.2
  UTP + L-glutamine + ATP + H2O = CTP + L-glutamate + ADP + phosphate + 2 H(+) [RHEA:26426]
  L-glutamine + H2O = L-glutamate + NH4(+) [RHEA:15889]
  UTP + NH4(+) + ATP = CTP + ADP + phosphate + 2 H(+) [RHEA:16597]
  Regulation: Allosterically activated by GTP, when glutamine is the substrate; GTP has no effect on the reaction when ammonia is the substrate. The allosteric effector GTP functions by stabilizing the protein conformation that binds the tetrahedral intermediate(s) formed during glutamine hydrolysis. Inhibited by the product CTP, via allosteric rather than competitive inhibition.
  Function: Catalyzes the ATP-dependent amination of UTP to CTP with either L-glutamine or ammonia as the source of nitrogen. Regulates intracellular CTP levels through interactions with the four ribonucleotide triphosphates.
  Evidence for the pathway: by sequence model

Pathway: CTP biosynthesis via de novo pathway (pyrimidine metabolism) in Ruegeria pomeroyi (strain ATCC 700808 / DSM 15171 / DSS-3) (Silicibacter pomeroyi).
